Organism: Pectobacterium atrosepticum (strain SCRI 1043 / ATCC BAA-672) (Erwinia carotovora subsp. atroseptica)

Sub-pathway: 7,8-dihydroneopterin triphosphate from GTP
Step 1 of 1: GTP cyclohydrolase 1, gene folE (ECA2711), UniProt Q6D3N3, EC 3.5.4.16
  GTP + H2O = 7,8-dihydroneopterin 3'-triphosphate + formate + H(+) [RHEA:17473]
  Evidence for the pathway: by sequence model

Pathway: 7,8-dihydroneopterin triphosphate biosynthesis (cofactor biosynthesis) in Pectobacterium atrosepticum (strain SCRI 1043 / ATCC BAA-672) (Erwinia carotovora subsp. atroseptica).
